EC 3.3.2.6: leukotriene-A4 hydrolase (BRENDA) (part 4 of 7)
Reaction: leukotriene A4 + H2O = leukotriene B4

Kirkland, T.A.; Adler, M.; Bauman, J.G.; Chen, M.; Haeggstroem, J.Z.; King, B.; Kochanny, M.J.; Liang, A.M.; Mendoza, L.; Phillips, G.B.; Thunnissen, M.; Trinh, L.; Whitlow, M.; Ye, B.; Ye, H.; Parkinson, J.; Guilford, W.J. Synthesis of glutamic acid analogs as potent inhibitors of leukotriene A4 hydrolase (2008), Bioorg. Med. Chem., 16, 4963-4983.
Organisms: Homo sapiens
Protein: LTA4H (P09960)
Substrates and products: leukotriene A4 + H2O -> leukotriene B4
Metals and ions: Zn2+ (LTA4-h is a bifunctional zinc-dependent metalloenzyme)
Inhibitors (-): (2S)-2-amino-5-oxo-5-[(4-phenoxyphenyl)amino]-1-pentanesulfonic acid; (2S)-2-amino-N-[4-(phenylmethoxy)phenyl]-3-[4-(1H-imidazole)]propanamide dihydrochloride; (2S)-2-amino-N-[4-(phenylmethoxy)phenyl]-propanamide hydrochloride; (2S)-2-amino-N-[4-(phenylmethoxy)phenyl]benzenepropanamide hydrochloride; (2S)-N-[4-(phenylmethoxy)phenyl]-2-pyrrolidinecarboxamide hydrochloride; (2S,3S)-2-amino-3-methyl-N-[4-(phenylmethoxy)-phenyl]pentanamide; (4S)-4,5-diamino-N-(4-phenoxyphenyl)pentanamide; (4S)-4-amino-4-(2-(1,3,4-triazolyl))-N-(4-phenoxyphenyl)butanamide trifluoroacetate; (4S)-4-amino-5-(1-phthalimido)-N-(4-phenoxyphenyl)pentanamide trifluoroacetate; (4S)-4-amino-5-(1H-pyrrol-1-yl)-N-(4-phenoxyphenyl)pentanamide bistrifluoroacetate; (4S)-4-amino-5-(2-thio-5-amino-1,3,4-thiadiazol-2-yl)-N-(4-phenoxyphenyl)pentanamide bistrifluoroacetate; (4S)-4-amino-5-hydroxy-N-(4-phenoxyphenyl)pentanamide; (4S)-4-amino-5-methoxy-N-(4-phenoxyphenyl)-pentanamide; 2-amino-N-[4-(phenylmethoxy)phenyl]-acetamide; 2S-2,6-diamino-N-[4-(phenylmethoxy)phenyl]hexanamide dihydrochloride; 4-amino-N-[4-(phenylmethoxy)phenyl]butanamide hydrochloride; 4-dimethylamino-N-[4-(phenylmethoxy)phenyl]-butanamide trifluoroacetate; 4-methylamino-N-[4-(phenylmethoxy)phenyl]butanamide trifluoroacetate; 5-oxo-5-[[4-(phenylmethoxy)phenyl]amino]pentanoic acid; hydroxamic acid; N1-(2-aminoethyl)-N5-(4-phenoxyphenyl)-L-glutamamide hydrochloride; N1-(2-carboxyethyl)-N5-(4-phenoxyphenyl)-L-glutamamide trifluoroacetate; N1-(2-hydroxyethyl)-N5-(4-phenoxyphenyl)-L-glutamamide trifluoroacetate; N1-(3-carboxypropyl)-N5-(4-phenoxyphenyl)-L-glutamamide trifluoroacetate; N1-(4-carboxybutyl)-N5-(4-phenoxyphenyl)-L-glutamamide bistrifluoroacetate; N1-hydroxy-N5-[4-(phenylmethoxy)phenyl]-L-glutamamide trifluoroacetate; N1-[4-(phenylmethoxy)phenyl]-D-aspartamine; N1-[4-(phenylmethoxy)phenyl]-D-glutamine trifluoroacetate; N1-[4-(phenylmethoxy)phenyl]-L-aspartamine trifluoroacetate; N1-[4-(phenylmethoxy)phenyl]-L-glutamamide hydrochloride; N1-[4-(phenylmethoxy)phenyl]-L-glutamine trifluoroacetate; N4-[4-(phenylmethoxy)phenyl]-L-aspartamine trifluoroacetate; N5-(4-phenoxyphenyl)-L-glutamine; N5-phenyl-L-glutamamide dihydrochloride; N5-[(4-phenoxy)-3-pyridyl]-L-glutamamide tristrifluoroacetate; N5-[3-(phenylmethoxy)phenyl]-L-glutamine methyl ester; N5-[4-(1H-pyrrol-1-yl)phenyl]-L-glutamamide hydrochloride; N5-[4-(2-hydroxy-3-phenylpropoxy)phenyl]-L-glutamine trifluoroacetate; N5-[4-(2-methylphenoxy)phenyl]-L-glutamamide hydrochloride; N5-[4-(2-oxo-3-phenylpropoxy)phenyl]-L-glutamine trifluoroacetate; N5-[4-(2-phenylethoxy)phenyl]-L-glutamine; N5-[4-(3-methylphenoxy)phenyl]-L-glutamamide hydrochloride; N5-[4-(3-phenylpropoxy)phenyl]-L-glutamine; N5-[4-(4-(3-furyl)phenoxy)phenyl]-L-glutamamide trifluoroacetate; N5-[4-(4-methylphenoxy)phenyl]-L-glutamamide hydrochloride; N5-[4-(cyclohexyloxy)phenyl]-L-glutamamide; N5-[4-(N-methyl-N-phenylamino)phenyl]-L-glutamine methyl ester trifluoroacetate; N5-[4-(N-phenylamino)phenyl]-L-glutamine bistrifluoroacetate; N5-[4-(phenylmethoxy)phenyl]-D-glutamine hydrochloride; N5-[4-(phenylmethoxy)phenyl]-L-glutamamide trifluoroacetate; N5-[4-(phenylmethoxy)phenyl]-L-glutamine 1,1-dimethylethyl ester; N5-[4-(phenylmethoxy)phenyl]-L-glutamine hemitrifluoroacetate; N5-[4-(phenylmethoxy)phenyl]-L-glutamine methyl ester hydrochloride; N5-[4-benzylphenyl]-L-glutamamide trifluoroacetate; N5-[4-methoxyphenyl]-L-glutamine methyl ester trifluoroacetate; N5-[4-[4-(1H-pyrrol-1-yl)phenoxy]phenyl]-L-glutamine hemitrifluoroacetate; N6-[4-(4-methylphenoxy)phenyl]-L-homoglutamine trifluoroacetate
IC50: 0.000006 mM for N6-[4-(4-methylphenoxy)phenyl]-L-homoglutamine trifluoroacetate; 0.000013 mM for N5-[4-(4-methylphenoxy)phenyl]-L-glutamamide hydrochloride; 0.000014 mM for (4S)-4-amino-5-hydroxy-N-(4-phenoxyphenyl)pentanamide; 0.000017 mM for N5-[4-(2-hydroxy-3-phenylpropoxy)phenyl]-L-glutamine trifluoroacetate; 0.000017 mM for N1-(3-carboxypropyl)-N5-(4-phenoxyphenyl)-L-glutamamide trifluoroacetate; 0.000018 mM for N5-[4-(2-oxo-3-phenylpropoxy)phenyl]-L-glutamine trifluoroacetate; 0.000019 mM for N5-(4-phenoxyphenyl)-L-glutamine; 0.000019 mM for N1-(4-carboxybutyl)-N5-(4-phenoxyphenyl)-L-glutamamide bistrifluoroacetate; 0.00002 mM for N5-[4-(phenylmethoxy)phenyl]-L-glutamine hemitrifluoroacetate; 0.00002 mM for N1-(2-hydroxyethyl)-N5-(4-phenoxyphenyl)-L-glutamamide trifluoroacetate; 0.000021 mM for N5-[4-benzylphenyl]-L-glutamamide trifluoroacetate; 0.000021 mM for (4S)-4,5-diamino-N-(4-phenoxyphenyl)pentanamide; 0.000022 mM for N5-[4-[4-(1H-pyrrol-1-yl)phenoxy]phenyl]-L-glutamine hemitrifluoroacetate; 0.000022 mM for N1-(2-carboxyethyl)-N5-(4-phenoxyphenyl)-L-glutamamide trifluoroacetate; 0.000022 mM for N1-(2-aminoethyl)-N5-(4-phenoxyphenyl)-L-glutamamide hydrochloride; 0.000023 mM for N5-[4-(phenylmethoxy)phenyl]-L-glutamamide trifluoroacetate; 0.000025 mM for N1-hydroxy-N5-[4-(phenylmethoxy)phenyl]-L-glutamamide trifluoroacetate; 0.000029 mM for N5-[4-(4-(3-furyl)phenoxy)phenyl]-L-glutamamide trifluoroacetate; 0.000031 mM for N5-[4-(3-phenylpropoxy)phenyl]-L-glutamine; 0.000039 mM for N5-[4-(phenylmethoxy)phenyl]-L-glutamine methyl ester hydrochloride; 0.000046 mM for N5-[4-(2-phenylethoxy)phenyl]-L-glutamine; 0.00006 mM for N5-[4-(phenylmethoxy)phenyl]-L-glutamine 1,1-dimethylethyl ester; 0.000061 mM for 4-amino-N-[4-(phenylmethoxy)phenyl]butanamide hydrochloride; 0.000085 mM for (4S)-4-amino-5-(1-phthalimido)-N-(4-phenoxyphenyl)pentanamide trifluoroacetate; 0.00013 mM for (2S)-2-amino-5-oxo-5-[(4-phenoxyphenyl)amino]-1-pentanesulfonic acid; 0.00015 mM for (2S)-2-amino-N-[4-(phenylmethoxy)phenyl]-propanamide hydrochloride; 0.00015 mM for N5-[4-(3-methylphenoxy)phenyl]-L-glutamamide hydrochloride; 0.00021 mM for N5-[4-(N-phenylamino)phenyl]-L-glutamine bistrifluoroacetate; 0.00028 mM for 2-amino-N-[4-(phenylmethoxy)phenyl]-acetamide; 0.00035 mM for (4S)-4-amino-5-(2-thio-5-amino-1,3,4-thiadiazol-2-yl)-N-(4-phenoxyphenyl)pentanamide bistrifluoroacetate; 0.00039 mM for (4S)-4-amino-5-(1H-pyrrol-1-yl)-N-(4-phenoxyphenyl)pentanamide bistrifluoroacetate; 0.00068 mM for N1-[4-(phenylmethoxy)phenyl]-L-glutamine trifluoroacetate; 0.00073 mM for N5-[3-(phenylmethoxy)phenyl]-L-glutamine methyl ester; 0.00074 mM for (4S)-4-amino-4-(2-(1,3,4-triazolyl))-N-(4-phenoxyphenyl)butanamide trifluoroacetate; 0.0011 mM for N4-[4-(phenylmethoxy)phenyl]-L-aspartamine trifluoroacetate; 0.0016 mM for N5-[4-(phenylmethoxy)phenyl]-D-glutamine hydrochloride; 0.002 mM for (2S,3S)-2-amino-3-methyl-N-[4-(phenylmethoxy)-phenyl]pentanamide (IC50 above 0.002 mM); 0.002 mM for (2S)-2-amino-N-[4-(phenylmethoxy)phenyl]benzenepropanamide hydrochloride (IC50 above 0.002 mM); 0.002 mM for (2S)-N-[4-(phenylmethoxy)phenyl]-2-pyrrolidinecarboxamide hydrochloride (IC50 above 0.002 mM); 0.002 mM for N1-[4-(phenylmethoxy)phenyl]-L-glutamamide hydrochloride (IC50 above 0.002 mM); 0.0026 mM for N5-[(4-phenoxy)-3-pyridyl]-L-glutamamide tristrifluoroacetate; 0.0028 mM for N5-[4-(2-methylphenoxy)phenyl]-L-glutamamide hydrochloride; 0.0054 mM for N1-[4-(phenylmethoxy)phenyl]-L-aspartamine trifluoroacetate; 0.0056 mM for (4S)-4-amino-5-methoxy-N-(4-phenoxyphenyl)-pentanamide; 0.0058 mM for (2S)-2,6-diamino-N-[4-(phenylmethoxy)phenyl]hexanamide dihydrochloride; 0.0072 mM for N1-[4-(phenylmethoxy)phenyl]-D-glutamine trifluoroacetate; 0.008 mM for N5-[4-(N-methyl-N-phenylamino)phenyl]-L-glutamine methyl ester trifluoroacetate; 0.0093 mM for N1-[4-(phenylmethoxy)phenyl]-D-aspartamine; 0.0094 mM for 4-dimethylamino-N-[4-(phenylmethoxy)phenyl]-butanamide trifluoroacetate; 0.0097 mM for N5-[4-(1H-pyrrol-1-yl)phenyl]-L-glutamamide hydrochloride
IC50: 0.01 mM for (2S)-2-amino-N-[4-(phenylmethoxy)phenyl]-3-[4-(1H-imidazole)]propanamide dihydrochloride; 0.011 mM for 4-methylamino-N-[4-(phenylmethoxy)phenyl]butanamide trifluoroacetate; 0.018 mM for 5-oxo-5-[[4-(phenylmethoxy)phenyl]amino]pentanoic acid (IC50 above 0.018 mM); 0.018 mM for N5-phenyl-L-glutamamide dihydrochloride (IC50 above 0.018 mM); 0.018 mM for N5-[4-methoxyphenyl]-L-glutamine methyl ester trifluoroacetate (IC50 above 0.018 mM); 0.018 mM for N5-[4-(cyclohexyloxy)phenyl]-L-glutamamide (IC50 above 0.018 mM)
Localisation: soluble
Source tissue: blood
Subunits: monomer (1 * 69000)
Molecular weight: 69000 Da
Crystal structure: liquid-liquid diffusion method, with 28% (w/v) polyethylene glycol, 100 mM imidazole pH 7.2, and 5 mM YbCl3
Names used: leukotriene A4 hydrolase; LTA4-h

Tholander, F.; Muroya, A.; Roques, B.P.; Fournie-Zaluski, M.C.; Thunnissen, M.M.; Haeggstroem, J.Z. Structure-based dissection of the active site chemistry of leukotriene A4 hydrolase: implications for M1 aminopeptidases and inhibitor design (2008), Chem. Biol., 15, 920-929.
Organisms: Homo sapiens
Protein: LTA4H (P09960)
Substrates and products: Arg-Ala-Arg + H2O -> ?; Arg-Ser-Arg + H2O -> ?; L-Ala-p-nitroanilide + H2O -> L-Ala + p-nitroaniline; L-Arg-p-nitroanilide + H2O -> L-Arg + p-nitroaniline; leukotriene A4 + H2O -> leukotriene B4
Metals and ions: Zn2+ (the enzyme contains zinc)
Inhibitors (-): (S)-2-((S)-2-(2-(((R)-1-amino-2-phenylethyl)(hydroxy)phosphoryl)acetamido)-3-phenylpropanamido)-3-phenylpropanoic acid (RB3041, tight slow-binding LTA4H inhibitor); (S)-2-((S)-2-(2-(((R)-1-aminoethyl)(hydroxy)phosphoryl)acetamido)-3-(biphenyl-4-yl)propanamido)propanoic acid (RB3040, tight slow-binding LTA4H inhibitor)
KM: 1.3 mM for Arg-Ser-Arg (wild type enzyme, 500 mM KCl in 250 mM Tris buffer (pH 7.5)); 1.5 mM for L-Arg-p-nitroanilide (wild type enzyme, 500 mM KCl in 250 mM Tris buffer (pH 7.5)); 1.9 mM for L-Ala-p-nitroanilide (mutant enzyme E296Q, 500 mM KCl in 250 mM Tris buffer (pH 7.5)); 1.9 mM for L-Ala-p-nitroanilide (wild type enzyme, 500 mM KCl in 250 mM Tris buffer (pH 7.5)); 2.2 mM for L-Arg-p-nitroanilide (mutant enzyme E296Q, 500 mM KCl in 250 mM Tris buffer (pH 7.5)); 3 mM for L-Ala-p-nitroanilide (mutant enzyme D375A, 500 mM KCl in 250 mM Tris buffer (pH 7.5))
kcat: 0.001 s-1 for L-Ala-p-nitroanilide (mutant enzyme E296Q, 500 mM KCl in 250 mM Tris buffer (pH 7.5)); 0.002 s-1 for L-Arg-p-nitroanilide (mutant enzyme E296Q, 500 mM KCl in 250 mM Tris buffer (pH 7.5)); 0.5 s-1 for L-Ala-p-nitroanilide (mutant enzyme D375A, 500 mM KCl in 250 mM Tris buffer (pH 7.5)); 0.56 s-1 for Arg-Ser-Arg (wild type enzyme, 500 mM KCl in 250 mM Tris buffer (pH 7.5)); 1.7 s-1 for L-Ala-p-nitroanilide (wild type enzyme, 500 mM KCl in 250 mM Tris buffer (pH 7.5)); 1.9 s-1 for L-Arg-p-nitroanilide (wild type enzyme, 500 mM KCl in 250 mM Tris buffer (pH 7.5))
Variants: D375A (mutant with reduced activity); E296Q (mutant with severely reduced activity)
Crystal structure: mutant enzyme E296Q in complex with inhibitors RB3040 and RB3041, and substrate, liquid-liquid diffusion method, using 28% (w/v) polyethylene glycol, 50 mM Na acetate, 100 mM imidazole (pH 6.8), and 5 mM YbCl3
Cloning: expressed in Escherichia coli JM101 cells
Names used: leukotriene A4 hydrolase; LTA4H

Houard, X.; Ollivier, V.; Louedec, L.; Michel, J.B.; Baeck, M. Differential inflammatory activity across human abdominal aortic aneurysms reveals neutrophil-derived leukotriene B4 as a major chemotactic factor released from the intraluminal thrombus (2009), FASEB J., 23, 1376-1383.
Organisms: Homo sapiens
Substrates and products: leukotriene A4 + H2O -> leukotriene B4
Source tissue: blood (intraluminal thrombus)
Names used: LTA4 hydrolase; LTA4H

Crosslin, D.R.; Shah, S.H.; Nelson, S.C.; Haynes, C.S.; Connelly, J.J.; Gadson, S.; Goldschmidt-Clermont, P.J.; Vance, J.M.; Rose, J.; Granger, C.B.; Seo, D.; Gregory, S.G.; Kraus, W.E.; Hauser, E.R. Genetic effects in the leukotriene biosynthesis pathway and association with atherosclerosis (2009), Hum. Genet., 125, 217-229.
Organisms: Homo sapiens
Substrates and products: leukotriene A4 + H2O -> leukotriene B4
Source tissue: blood
Application: medicine (LTA4H is significantly associated with coronary artery disease)
Names used: LTA4H

Bauvois, C.; Jacquamet, L.; Huston, A.L.; Borel, F.; Feller, G.; Ferrer, J.L. Crystal structure of the cold-active aminopeptidase from Colwellia psychrerythraea, a close structural homologue of the human bifunctional leukotriene A4 hydrolase (2008), J. Biol. Chem., 283, 23315-23325.
Organisms: Homo sapiens
Protein: LTA4H (P09960)
Substrates and products: L-alanine-4-nitroanilide + H2O -> L-alanine + 4-nitroaniline; leukotriene A4 + H2O -> leukotriene B4
Metals and ions: Zn2+ (contains zinc)
KM: 10.8 mM for L-alanine-4-nitroanilide
kcat: 1.9 s-1 for L-alanine-4-nitroanilide
Names used: leukotriene A4 hydrolase; LTA4H

Grice, C.A.; Tays, K.L.; Savall, B.M.; Wei, J.; Butler, C.R.; Axe, F.U.; Bembenek, S.D.; Fourie, A.M.; Dunford, P.J.; Lundeen, K.; Coles, F.; Xue, X.; Riley, J.P.; Williams, K.N.; Karlsson, L.; Edwards, J.P. Identification of a potent, selective, and orally active leukotriene A4 hydrolase inhibitor with anti-inflammatory activity (2008), J. Med. Chem., 51, 4150-4169.
Organisms: Homo sapiens
Substrates and products: leukotriene A4 + H2O -> leukotriene B4
Metals and ions: Zn2+ (contains zinc)
Inhibitors (-): (1-[2-[4-(benzooxazol-2-yloxy)phenoxy]ethyl]piperidin-4-yl)methanol; (1-[2-[4-(benzothiazol-2-yloxy)phenoxy]ethyl]piperidin-4-yl)-carbamic acid tert-butyl ester; (1-[2-[4-(benzothiazol-2-yloxy)phenoxy]ethyl]piperidin-4-yl)-methanol; 1'-[2-[4-(benzothiazol-2-yloxy)phenoxy]ethyl][1,4']bipiperidinyl-2-one; 1-(1-[2-[4-(benzothiazol-2-yloxy)phenoxy]ethyl]piperidin-4-yl)pyrrolidin-2-one; 1-(1-[2-[4-(benzothiazol-2-yloxy)phenyl]ethyl]piperidin-4-yl)pyrrolidin-2-one; 1-[1-[4-(benzothiazol-2-yloxy)benzyl]piperidin-4-yl]pyrrolidin-2-one; 1-[2-[4-(benzooxazol-2-yloxy)phenoxy]ethyl]-4-phenylpiperidin-4-ol; 1-[2-[4-(benzooxazol-2-yloxy)phenoxy]ethyl]piperidin-4-ol; 1-[2-[4-(benzothiazol-2-yloxy)phenoxy]ethyl]-4-phenylpiperidin-4-ol; 1-[2-[4-(benzothiazol-2-yloxy)phenoxy]ethyl]piperidin-4-ol; 1-[2-[4-(benzothiazol-2-yloxy)phenoxy]ethyl]piperidin-4-ylamine; 1-[2-[4-(benzothiazol-2-yloxy)phenoxy]ethyl]piperidine-4-carboxylic acid amide; 1-[2-[4-(benzothiazol-2-yloxy)phenyl]ethyl]piperidin-4-ol; 1-[2-[4-(benzothiazol-2-yloxy)phenyl]ethyl]piperidine-4-carboxylic acid amide; 1-[4-(benzothiazol-2-yloxy)benzyl]piperidin-4-ol; 1-[4-(benzothiazol-2-yloxy)benzyl]piperidine-4-carboxylic acid; 1-[4-(benzothiazol-2-yloxy)benzyl]piperidine-4-carboxylic acid amide; 2-(4-piperidin-1-ylmethylphenoxy)benzothiazole; 2-[4-(2-azepan-1-ylethoxy)phenoxy]-1H-benzoimidazole; 2-[4-(2-azepan-1-ylethoxy)phenoxy]benzooxazole; 2-[4-(2-azepan-1-ylethoxy)phenoxy]benzothiazole; 2-[4-(2-morpholin-4-ylethoxy)phenoxy]-1-(2-trimethylsilanylethoxymethyl)-1H-benzoimidazole; 2-[4-(2-morpholin-4-ylethoxy)phenoxy]-1H-benzoimidazole; 2-[4-(2-morpholin-4-ylethoxy)phenoxy]benzooxazole; 2-[4-(2-morpholin-4-ylethoxy)phenoxy]benzothiazole; 2-[4-(2-piperidin-1-ylethoxy)phenoxy]-1H-benzoimidazole; 2-[4-(2-piperidin-1-ylethoxy)phenoxy]benzooxazole; 2-[4-(2-piperidin-1-ylethoxy)phenoxy]benzothiazole; 2-[4-(2-piperidin-1-ylethyl)phenoxy]benzothiazole; 2-[4-(2-pyrrolidin-1-ylethoxy)phenoxy]-1H-benzoimidazole; 2-[4-(2-pyrrolidin-1-ylethoxy)phenoxy]benzooxazole; 2-[4-(2-pyrrolidin-1-ylethoxy)phenoxy]benzothiazole; 3-(1-[2-[4-(benzothiazol-2-yloxy)phenoxy]ethyl]piperidin-4-yl)oxazolidin-2-one; 3-(1-[2-[4-(benzothiazol-2-yloxy)phenyl]ethyl]piperidin-4-yl)oxazolidin-2-one; 3-[1-[4-(benzothiazol-2-yloxy)benzyl]piperidin-4-yl]oxazolidin-2-one; acetic acid (1-[2-[4-(benzothiazol-2-yloxy)phenyl]ethyl]piperidin-4-ylcarbamoyl)methyl ester; acetic acid [1-[4-(benzothiazol-2-yloxy)benzyl]piperidin-4-ylcarbamoyl]methyl ester; DG-051; N-(1-[2-[4-(benzothiazol-2-yloxy)phenyl]ethyl]piperidin-4-yl)acetamide; N-[1-[4-(benzothiazol-2-yloxy)benzyl]piperidin-4-yl]-2-hydroxyacetamide; N-[1-[4-(benzothiazol-2-yloxy)benzyl]piperidin-4-yl]acetamide; SC-57461A
IC50: 0.000004 mM for 2-[4-(2-azepan-1-ylethoxy)phenoxy]benzooxazole; 0.000006 mM for 1-[2-[4-(benzooxazol-2-yloxy)phenoxy]ethyl]-4-phenylpiperidin-4-ol; 0.000007 mM for 2-[4-(2-pyrrolidin-1-ylethoxy)phenoxy]benzooxazole; 0.000008 mM for 1-[2-[4-(benzothiazol-2-yloxy)phenyl]ethyl]piperidin-4-ol; 0.000008 mM for N-[1-[4-(benzothiazol-2-yloxy)benzyl]piperidin-4-yl]-2-hydroxyacetamide; 0.000009 mM for 1-[2-[4-(benzooxazol-2-yloxy)phenoxy]ethyl]piperidin-4-ol; 0.00001 mM for 3-[1-[4-(benzothiazol-2-yloxy)benzyl]piperidin-4-yl]oxazolidin-2-one; 0.000011 mM for 2-[4-(2-piperidin-1-ylethoxy)phenoxy]benzooxazole; 0.000011 mM for 3-(1-[2-[4-(benzothiazol-2-yloxy)phenoxy]ethyl]piperidin-4-yl)oxazolidin-2-one; 0.000011 mM for 1-[4-(benzothiazol-2-yloxy)benzyl]piperidine-4-carboxylic acid; 0.000012 mM for 1-[1-[4-(benzothiazol-2-yloxy)benzyl]piperidin-4-yl]pyrrolidin-2-one; 0.000012 mM for N-[1-[4-(benzothiazol-2-yloxy)benzyl]piperidin-4-yl]acetamide; 0.000013 mM for (1-[2-[4-(benzothiazol-2-yloxy)phenoxy]ethyl]piperidin-4-yl)-methanol; 0.000013 mM for 1-[2-[4-(benzothiazol-2-yloxy)phenoxy]ethyl]piperidine-4-carboxylic acid amide; 0.000013 mM for 1-(1-[2-[4-(benzothiazol-2-yloxy)phenyl]ethyl]piperidin-4-yl)pyrrolidin-2-one; 0.000014 mM for (1-[2-[4-(benzooxazol-2-yloxy)phenoxy]ethyl]piperidin-4-yl)methanol; 0.000014 mM for 2-[4-(2-pyrrolidin-1-ylethoxy)phenoxy]benzothiazole; 0.000016 mM for 1-(1-[2-[4-(benzothiazol-2-yloxy)phenoxy]ethyl]piperidin-4-yl)pyrrolidin-2-one; 0.000017 mM for 2-[4-(2-piperidin-1-ylethyl)phenoxy]benzothiazole; 0.000017 mM for 1-[4-(benzothiazol-2-yloxy)benzyl]piperidine-4-carboxylic acid amide; 0.000021 mM for acetic acid [1-[4-(benzothiazol-2-yloxy)benzyl]piperidin-4-ylcarbamoyl]methyl ester; 0.000028 mM for 1-[2-[4-(benzothiazol-2-yloxy)phenyl]ethyl]piperidine-4-carboxylic acid amide; 0.000029 mM for 3-(1-[2-[4-(benzothiazol-2-yloxy)phenyl]ethyl]piperidin-4-yl)oxazolidin-2-one; 0.000031 mM for 1-[2-[4-(benzothiazol-2-yloxy)phenoxy]ethyl]piperidin-4-ol; 0.000034 mM for 1-[4-(benzothiazol-2-yloxy)benzyl]piperidin-4-ol; 0.000035 mM for N-(1-[2-[4-(benzothiazol-2-yloxy)phenyl]ethyl]piperidin-4-yl)acetamide; 0.00005 mM for acetic acid (1-[2-[4-(benzothiazol-2-yloxy)phenyl]ethyl]piperidin-4-ylcarbamoyl)methyl ester; 0.000054 mM for 2-[4-(2-piperidin-1-ylethoxy)phenoxy]benzothiazole; 0.000058 mM for 2-[4-(2-morpholin-4-ylethoxy)phenoxy]benzooxazole; 0.000059 mM for 2-(4-piperidin-1-ylmethylphenoxy)benzothiazole; 0.000066 mM for 2-[4-(2-azepan-1-ylethoxy)phenoxy]benzothiazole; 0.000066 mM for 1-[2-[4-(benzothiazol-2-yloxy)phenoxy]ethyl]-4-phenylpiperidin-4-ol; 0.00007 mM for 1'-[2-[4-(benzothiazol-2-yloxy)phenoxy]ethyl][1,4']bipiperidinyl-2-one; 0.000084 mM for 2-[4-(2-pyrrolidin-1-ylethoxy)phenoxy]-1H-benzoimidazole; 0.00011 mM for 2-[4-(2-piperidin-1-ylethoxy)phenoxy]-1H-benzoimidazole; 0.00014 mM for 2-[4-(2-azepan-1-ylethoxy)phenoxy]-1H-benzoimidazole; 0.00035 mM for 2-[4-(2-morpholin-4-ylethoxy)phenoxy]benzothiazole; 0.003 mM for 2-[4-(2-morpholin-4-ylethoxy)phenoxy]-1H-benzoimidazole
Localisation: cytosol
Cloning: expressed in Sf-9 cells
Names used: leukotriene A4 hydrolase (contains both hydrolase and aminopeptidase activity); LTA4H

Rao, N.L.; Riley, J.P.; Banie, H.; Xue, X.; Sun, B.; Crawford, S.; Lundeen, K.A.; Yu, F.; Karlsson, L.; Fourie, A.M.; Dunford, P.J. Leukotriene A4 hydrolase inhibition attenuates allergic airway inflammation and hyperresponsiveness (2010), Am. J. Respir. Crit. Care Med., 181, 899-907.
Organisms: Mus musculus, Mus musculus BALB/c
Protein: Balb/c mice [Mus musculus, Mus musculus BALB/c]
Inhibitors (-): JNJ 26993135 (a selective LTA4H inhibitor, leads to reduction of TH2 cytokines and mucin levels, and blocks mast cell production of LTB4 and suppresses airway hyperresponsiveness) [Mus musculus]
Function: malfunction (enzyme inhibition blocks lung inflammation, antigen uptake by lung dendritic cells and subsequent trafficking of dendritic cells to draining lymph nodes and the lung are decreased upon enzyme inhibition) [Mus musculus]; physiological function (leukotriene A4 hydrolase is involved in recruitment of both CD4+ and CD8+ T cells to inflammation sites, as well as trafficking of dendritic cells to draining lymph nodes) [Mus musculus]
Source tissue: lung [Mus musculus]; mast cell (bone marrow-derived) [Mus musculus]
Application: pharmacology (inhibition of LTA4H is a potential therapeutic strategy that can modulate key aspects of asthma) [Mus musculus]
Names used: leukotriene A4 hydrolase [Mus musculus]; LTA4H [Mus musculus]

Tsuji, F.; Aono, H.; Tsuboi, T.; Murakami, T.; Enomoto, H.; Mizutani, K.; Inagaki, N. Role of leukotriene B4 in 5-lipoxygenase metabolite- and allergy-induced itch-associated responses in mice (2010), Biol. Pharm. Bull., 33, 1050-1053.
Organisms: Mus musculus
Protein: male ICR mice
Natural substrates and products: leukotriene A4 + H2O -> leukotriene B4 (product: LTB4 is an endogenous itch mediator in the skin and is involved in the pruritus response in allergic reactions)
Substrates and products: leukotriene A4 + H2O -> leukotriene B4
Inhibitors (-): S-[4-(dimethylamino)benzyl]-N-[(2S)-2-methyl-3-sulfanylpropanoyl]-L-cysteine (i.e. SA6541, a specific inhibiter of LTA4 hydrolase, that attenuates 5-lipoxygenase metabolite-induced scratching behavior, but does not affect the increase in vascular permeability caused by 5-hydroperoxyeicosatetraenoic acid, 5-HPETE, overview)
Source tissue: skin
Names used: LTA4 hydrolase

Enache, L.A.; Zhang, J.; Sullins, D.W.; Kennedy, I.; Onua, E.; Zembower, D.E.; Muellner, F.W.; Singh, J.; Kiselyov, A.S. Synthesis and structural assignment of two major metabolites of the LTA4H inhibitor DG-051 (2009), Bioorg. Med. Chem. Lett., 19, 6275-6279.
Organisms: Canis lupus familiaris, Homo sapiens, Rattus norvegicus
Natural substrates and products: leukotriene A4 + H2O -> leukotriene B4 [Homo sapiens, Rattus norvegicus, Canis lupus familiaris]; LTA4H is a zinc metalloprotease [Homo sapiens, Rattus norvegicus, Canis lupus familiaris]
Metals and ions: Zn2+ (LTA4H is a zinc metalloprotease) [Homo sapiens, Rattus norvegicus, Canis lupus familiaris]
Inhibitors (-): 4-[(2R)-2-[[4-(4-chlorophenoxy)phenoxy]methyl]pyrrolidin-1-yl]butanoic acid (i.e. DG-051, a phase II clinical candidate) [Canis lupus familiaris, Homo sapiens, Rattus norvegicus]; 4-[(2S)-2-[[4-(4-chloro-2-hydroxyphenoxy)phenoxy]methyl]pyrrolidin-1-yl]butanoic acid (i.e. DG-051 M1-A, a derivative derived from DG-051) [Canis lupus familiaris, Homo sapiens, Rattus norvegicus]; 4-[(2S)-2-[[4-(4-chloro-3-hydroxyphenoxy)phenoxy]methyl]pyrrolidin-1-yl]butanoic acid (i.e. DG-051 M1-B, a derivative derived from DG-051) [Canis lupus familiaris, Homo sapiens, Rattus norvegicus]; 4-[(2S)-2-[[4-(4-chlorophenoxy)phenoxy]methyl]-1-oxidopyrrolidin-1-yl]butanoic acid (i.e. DG-051 M2, an N-oxide derivative derived from DG-051) [Canis lupus familiaris, Homo sapiens, Rattus norvegicus]
Function: metabolism (LTA4H catalyzes the last step in the synthesis of the pro-inflammatory molecule leukotriene B4) [Homo sapiens, Rattus norvegicus, Canis lupus familiaris]
Localisation: microsome [Homo sapiens, Rattus norvegicus, Canis lupus familiaris]
Source tissue: liver [Homo sapiens, Rattus norvegicus, Canis lupus familiaris]
Names used: leukotriene A4 hydrolase [Homo sapiens, Rattus norvegicus, Canis lupus familiaris]; LTA4H [Homo sapiens, Rattus norvegicus, Canis lupus familiaris]

Sandanayaka, V.; Mamat, B.; Bhagat, N.; Bedell, L.; Halldorsdottir, G.; Sigthorsdottir, H.; Andresson, T.; Kiselyov, A.; Gurney, M.; Singh, J. Discovery of novel leukotriene A4 inhibitors based on piperidine and piperazine scaffolds (2010), Bioorg. Med. Chem. Lett., 20, 2851-2854.
Organisms: Homo sapiens
Natural substrates and products: leukotriene A4 + H2O -> leukotriene B4
Inhibitors (-): (2R)-2-([4-[4-(thiophen-2-yl)benzyl]phenoxy]methyl)piperidine; (2R)-2-([4-[4-(thiophen-3-yl)benzyl]phenoxy]methyl)piperidine; (2R)-2-([4-[4-(thiophen-3-yl)phenoxy]phenoxy]methyl)piperidine; (2R)-2-[(4-phenoxyphenoxy)methyl]piperidine; (2R)-2-[[4-(4-chlorobenzyl)phenoxy]methyl]piperidine; (2R)-2-[[4-(4-chlorophenoxy)phenoxy]methyl]-1-(1,2,4-oxadiazol-2(3H)-ylmethyl)piperidine; (2R)-2-[[4-(4-chlorophenoxy)phenoxy]methyl]piperidine; (2R)-2-[[4-(4-fluorophenoxy)phenoxy]methyl]piperidine; (2R)-2-[[4-(biphenyl-4-yloxy)phenoxy]methyl]piperidine; (2S)-2-([4-[4-(trifluoromethyl)phenoxy]phenoxy]methyl)piperidine; (2S)-2-[(4-benzylphenoxy)methyl]piperidine; (2S)-2-[(4-phenoxyphenoxy)methyl]piperidine; (2S)-2-[[4-(4-chlorobenzyl)phenoxy]methyl]piperidine; (2S)-2-[[4-(biphenyl-4-yloxy)phenoxy]methyl]piperidine; 1-benzyl-3-[(4-benzylphenoxy)methyl]piperazine; 2-[(4-benzylphenoxy)methyl]piperazine; 2-[(4-benzylphenoxy)methyl]piperidine; 2-[(4-phenoxyphenoxy)methyl]piperidine; 3-[(2R)-2-[[4-(4-chlorophenoxy)phenoxy]methyl]piperidin-1-yl]propanoic acid; 4-[(2R)-2-[[4-(4-chlorophenoxy)phenoxy]methyl]piperidin-1-yl]butanoic acid; 4-[(2S)-2-([4-[4-(thiophen-3-yl)benzyl]phenoxy]methyl)piperidin-1-yl]butanoic acid; 4-[(2S)-2-[[4-(4-chlorophenoxy)phenoxy]methyl]piperidin-1-yl]butanoic acid; leukotriene A4 inhibitors based on piperidine and piperazine scaffolds, overview; [(2R)-2-[[4-(4-chlorophenoxy)phenoxy]methyl]piperidin-1-yl]acetic acid
IC50: 0.0000069 mM for (2R)-2-[[4-(4-chlorophenoxy)phenoxy]methyl]-1-(1,2,4-oxadiazol-2(3H)-ylmethyl)piperidine; 0.000044 mM for (2R)-2-[(4-phenoxyphenoxy)methyl]piperidine; 0.000048 mM for (2S)-2-[(4-phenoxyphenoxy)methyl]piperidine; 0.000049 mM for 4-[(2S)-2-([4-[4-(thiophen-3-yl)benzyl]phenoxy]methyl)piperidin-1-yl]butanoic acid; 0.000053 mM for 4-[(2S)-2-[[4-(4-chlorophenoxy)phenoxy]methyl]piperidin-1-yl]butanoic acid; 0.000056 mM for (2R)-2-([4-[4-(thiophen-2-yl)benzyl]phenoxy]methyl)piperidine; 0.00006 mM for (2R)-2-([4-[4-(thiophen-3-yl)benzyl]phenoxy]methyl)piperidine; 0.00007 mM for 2-[(4-phenoxyphenoxy)methyl]piperidine; 0.000093 mM for (2S)-2-([4-[4-(trifluoromethyl)phenoxy]phenoxy]methyl)piperidine; 0.000093 mM for (2R)-2-([4-[4-(thiophen-3-yl)phenoxy]phenoxy]methyl)piperidine; 0.000094 mM for (2S)-2-[(4-benzylphenoxy)methyl]piperidine; 0.000096 mM for (2S)-2-[[4-(biphenyl-4-yloxy)phenoxy]methyl]piperidine; 0.000106 mM for 4-[(2R)-2-[[4-(4-chlorophenoxy)phenoxy]methyl]piperidin-1-yl]butanoic acid; 0.00011 mM for (2R)-2-[[4-(4-chlorophenoxy)phenoxy]methyl]piperidine; 0.000114 mM for (2R)-2-[[4-(biphenyl-4-yloxy)phenoxy]methyl]piperidine; 0.000134 mM for 2-[(4-benzylphenoxy)methyl]piperidine; 0.000174 mM for (2R)-2-[[4-(4-fluorophenoxy)phenoxy]methyl]piperidine; 0.000212 mM for 3-[(2R)-2-[[4-(4-chlorophenoxy)phenoxy]methyl]piperidin-1-yl]propanoic acid; 0.000315 mM for (2S)-2-[[4-(4-chlorobenzyl)phenoxy]methyl]piperidine; 0.000342 mM for 2-[(4-benzylphenoxy)methyl]piperazine; 0.000438 mM for (2R)-2-[[4-(4-chlorobenzyl)phenoxy]methyl]piperidine; 0.00066 mM for 1-benzyl-3-[(4-benzylphenoxy)methyl]piperazine; 0.00088 mM for [(2R)-2-[[4-(4-chlorophenoxy)phenoxy]methyl]piperidin-1-yl]acetic acid
Function: metabolism (leukotriene A4 hydrolase is a key enzyme in the leukotriene pathway, which hydrolyzes leukotriene A4 to leukotriene B4, a proinflammatory mediator)
Source tissue: blood
Names used: leukotriene A4 hydrolase; LTA4 hydrolase; LTA4H

Jeong, C.H.; Bode, A.M.; Pugliese, A.; Cho, Y.Y.; Kim, H.G.; Shim, J.H.; Jeon, Y.J.; Li, H.; Jiang, H.; Dong, Z. [6]-Gingerol suppresses colon cancer growth by targeting leukotriene A4 hydrolase (2009), Cancer Res., 69, 5584-5591.
Organisms: Homo sapiens, Mus musculus
Protein: LTA4H (P09960) [Homo sapiens]; NIH Swiss nude mice [Mus musculus]
Inhibitors (-): [6]-gingerol (from ginger, [6]-gingerol suppresses anchorage-independent cancer cell growth by inhibiting LTA4H activity in HCT116 colorectal cancer cells, overview. [6]-Gingerol specifically binds with LTA4H in vitro and ex vivo) [Homo sapiens]; [6]-gingerol (from ginger, [6]-gingerol suppresses anchorage-independent cancer cell growth by inhibiting LTA4H activity in mice, overview. [6]-Gingerol specifically binds with LTA4H in vitro and ex vivo) [Mus musculus]
Expression: down-regulated (knockdown of LTA4H inhibits anchorage-independent growth of HCT116 colon cancer cells) [Homo sapiens]
Source tissue: colorectal cancer cell [Mus musculus, Homo sapiens]; HCT-116 cell (high expression level) [Homo sapiens]
Names used: leukotriene A4 hydrolase [Mus musculus, Homo sapiens]; LTA4H [Mus musculus, Homo sapiens]

Scanga, C.A.; Flynn, J.L. Mycobacterial infections and the inflammatory seesaw (2010), Cell Host Microbe, 7, 177-179.
Organisms: Homo sapiens
Natural substrates and products: leukotriene A4 + H2O -> leukotriene B4 (product: i.e. LTB4, a powerful proinflammatory agent)
Substrates and products: leukotriene A4 + H2O -> leukotriene B4
Function: physiological function (leukotrienes are involved in antiinflammation via eicosanoids, lipid mediators derived from arachidonic acid including the proinflammatory leukotrienes as well as the anti-inflammatory lipoxins, complex interplay between proinflammatory leukotrienes and antiinflammatory lipoxins. The enzyme is important in the balance between proinflammatory and anti-inflammatory responses in tuberculosis)
Source tissue: monocyte; neutrophil
Variants: positive correlation between LTA4H polymorphism and the amount of LTB4 produced in vitro by granulocytes from the affected individuals. Heterozygosity at LTA4H is also associated with increased LTB4 production in vivo resulting in enhanced protection from TB or leprosy
Names used: LTA4 hydrolase; LTA4H

Kadiu, I.; Wang, T.; Schlautman, J.D.; Dubrovsky, L.; Ciborowski, P.; Bukrinsky, M.; Gendelman, H.E. HIV-1 transforms the monocyte plasma membrane proteome (2009), Cell. Immunol., 258, 44-58.
Organisms: Homo sapiens
Function: HIV-1 transforms the monocyte plasma membrane proteome including also cytosolic LTA4H, the process is linked to cell viability, overview
Expression: up-regulated (the enzyme is induced by HIV-1 infection, facilitating the protein transformation from the cytosol to the plasma membrane, which is linked to cathepsin B- and caspase 9, 3-dependent apoptosis, overview)
Localisation: cytosol; association with the plasma membrane during restricted infection with HIV-1
Source tissue: monocyte
Names used: leukotriene hydrolase A4

Tobin, D.M.; Vary, J.C.; Ray, J.P.; Walsh, G.S.; Dunstan, S.J.; Bang, N.D.; Hagge, D.A.; Khadge, S.; King, M.C.; Hawn, T.R.; Moens, C.B.; Ramakrishnan, L. The lta4h locus modulates susceptibility to mycobacterial infection in zebrafish and humans (2010), Cell, 140, 717-730.
Organisms: Danio rerio, Homo sapiens
Protein: the enzyme is encoded in the lta4h locus [Danio rerio, Homo sapiens]
Natural substrates and products: leukotriene A4 + H2O -> leukotriene B4 (leukotriene A4 hydrolase catalyzes the final step in the synthesis of leukotriene B4, a potent chemoattractant and proinflammatory eicosanoid) [Homo sapiens]; leukotriene A4 + H2O -> leukotriene B4 (leukotriene A4 hydrolase catalyzes the final step in the synthesis of leukotriene B4, a potent chemoattractant and proinflammatory eicosanoid. LTB4 functions as a macrophage chemoattractant in the zebrafish, injection into the hindbrain ventricle of wild-type arvae induces rapid recruitment of macrophages) [Danio rerio]
Substrates and products: leukotriene A4 + H2O -> leukotriene B4 [Homo sapiens, Danio rerio]
Function: metabolism (leukotriene A4 hydrolase catalyzes the final step in the synthesis of leukotriene B4, LTB4, a potent chemoattractant and proinflammatory eicosanoid) [Homo sapiens, Danio rerio]; protection from both tuberculosis and multibacillary leprosy is associated with heterozygosity for LTA4H polymorphisms [Homo sapiens]
Source tissue: larva [Danio rerio]
Variants: mutations in the leukotriene A4 hydrolase gene result in decreased lta4h mRNA expression and increased susceptibility to Mycobacterial infection. lta4h mutations confer hypersusceptibility independent of LTB4 reduction, by redirecting eicosanoid substrates to anti-inflammatory lipoxins. The resultant anti-inflammatory state permits increased mycobacterial proliferation by limiting production of tumor necrosis factor. Lta4h deficiencies result in an immunoregulatory phenotype, overview. Two single-nucleotide polymorphisms are rs1978331 and rs2660898, overview [Homo sapiens]; screening for mutagenized zebrafish larvae phenotypes that differ in their ability to control the replication of Mycobacterium marinum, overview. Three classes of mutants that are hypersusceptible to Mycobacterium marinum infection, one of which mapps to the lta4h locus. The phenotype is not reversible by addition of exogenous LTB4. Induced lta4h deficiency in either wild-type or mutant larvae compromises neither mycobacterially-induced recruitment to the hindbrain ventricle nor bacterial phagocytosis. Lta4h deficiency compromises TNF induction and phenotypically resembles TNF signaling deficiency [Danio rerio]
Cloning: the enzyme is encoded in the lta4h locus, lta4h interacts with the TNF signaling pathway [Danio rerio]; the enzyme is encoded in the lta4h locus, lta4h interacts with the TNF signaling pathway. LthA4 genotyping in leprosy patients from Vietnam and Nepal, overview [Homo sapiens]
Names used: leukotriene A4 hydrolase [Homo sapiens, Danio rerio]